Organism: Oceanobacillus iheyensis HTE831
Source: RegPrecise 3
Regulator type: RNA regulatory element
Size: 2 genes in 2 operons
Method: comparative genomics reconstruction; positions are relative to the first gene's start codon

Regulated operons:
Operon yrzF
  Element: AATTAATCCCAAAGG... at -292 (score 77.4)
  yrzF (OB1285): Predicted Ser/Thr protein kinase
Operon ykoY
  Element: ATAGCAAATTAAAGG... at -305 (score 68.5)
  ykoY (OB3036): Membrane protein TerC, possibly involved in tellurium resistance

Regulon: yybP-ykoY regulon
Regulator family: RF00080
Regulog: yybP-ykoY - Bacillales
